Organism: Mus musculus
Source: CORUM
Cell line: ES cells
Purification: coimmunoprecipitation
Reference: PMID 24481920

Subunits (5):
- Cenpo (centromere protein O): Centromere protein O
- Cenpp (centromere protein P): Centromere protein P
- Cenpq (centromere protein Q): Centromere protein Q
- Cenpu (centromere protein U): Centromere protein U
- Itgb3bp (integrin beta 3 binding protein (beta3-endonexin)): Centromere protein R

Complex: CENP-O complex
CENP-O, CENP-P, CENP-Q, and CENP-U form a stable complex that associates with CENP-R (Itgb3bp).
Synonyms: CENP-O-CENP-R complex
Functions: kinetochore assembly; cell cycle
